KCNC4
Organism: Homo sapiens
Identifier: Q03721
Protein name: Voltage-gated potassium channel KCNC4

Regulation collected from pathway and interaction resources:
PRKCB (Protein kinase C beta type) inhibits KCNC4 [PhosphoPoint, PhosphoSite, SIGNOR, iPTMnet, phosphoELM; PMID 9649584, 7993631]
PRKCA (Protein kinase C alpha type) acts on KCNC4 [PhosphoSite, iPTMnet, phosphoELM; PMID 9649584]
PRKCG (Protein kinase C gamma type) acts on KCNC4 [PhosphoSite, iPTMnet, phosphoELM; PMID 9649584]
Transcription factors without a cited paper, each regulates transcription of KCNC4: E2F1 [HOCOMOCO, RegNetwork, TRED, DoRothEA confidence C]
Phosphorylation at Ser8 by PRKCG [KEA, PhosphoSite, phosphoELM; PMID 9649584]; PRKCB [KEA, PhosphoSite, phosphoELM; PMID 9649584]; PRKCA [KEA, PhosphoSite, phosphoELM; PMID 9649584]
Phosphorylation at Ser9 by PRKCG [KEA, PhosphoSite, phosphoELM; PMID 9649584]; PRKCB [KEA, PhosphoSite, phosphoELM; PMID 9649584]; PRKCA [KEA, PhosphoSite, phosphoELM; PMID 9649584]
Phosphorylation at Ser15 by PRKCB [KEA, PhosphoSite, SIGNOR, phosphoELM; PMID 9649584, 7993631]; PRKCG [KEA, PhosphoSite, phosphoELM; PMID 9649584]; PRKCA [KEA, PhosphoSite, phosphoELM; PMID 9649584]
Phosphorylation at Ser21 by PRKCB [KEA, PhosphoSite, SIGNOR, phosphoELM; PMID 9649584, 7993631]; PRKCG [KEA, PhosphoSite, phosphoELM; PMID 9649584]; PRKCA [KEA, PhosphoSite, phosphoELM; PMID 9649584]

Intercellular roles and location: intracellular, ion channel, receptor, transmembrane, transporter